# Ribociclib
KEGG drug group DG02084

Class
  Antineoplastic
  DG03138  CDK inhibitor
  Metabolizing enzyme substrate
  DG01633  CYP3A/CYP3A4 substrate
  DG02913  CYP3A4 substrate

Members
  D10883  Ribociclib (USAN/INN)
  D10979  Ribociclib succinate (USAN)  <US>

Comment
  ATC code: L01EF02
